Possible Homo sapiens genes, matched automatically to the figure's text: NOTCH4, NOTCH2, NOTCH1, NOTCH3, NUMB, HEY, MYC

Caption: Notch signaling pathway. In mammals, four Notch family members, Notch1–4, are known. Ligands for Notch receptors are Jagged1 and 2, and Delta1, 3, and 4. Because Jagged and Delta ligands are membrane proteins, direct cell-to-cell interaction is required for activation of the Notch signaling pathway. (a) Without ligands, Ski-interacting protein (SKIP) and silencing mediator for retinoic acid and thyroid hormone receptor (SMRT) bind with the transcription factor complex CSL (C promotor binding factor (CBF)/Su(H)/Lag1), recruit histone deacetylase (HDAC), and suppress transcription of target genes. Numb inhibits nuclear transport of Notch intracellular domain (NICD). (b) When ligands bind to Notch receptors, the ligand/Notch extra cellular domain (NECD) is incorporated by endocytosis of ligand-producing cells. The NICD is cut by γ-secretase and is transported to the nucleus. It forms a complex with CSL/MAML (mastermind-like), recruits histone acetyltransferase (HAT), and activates transcription of target genes.
Paper: Intracellular signals of lung cancer cells as possible therapeutic targets. Kiyomichi Tanaka, et al. Cancer Sci. 2015 May;106(5):489-496. PMC4452148, F2
Pathway figure: Notch signaling pathway
